A KEGG reference pathway (all organisms)

[Interactions and regulation]
Nicotine activates CHRNA7, CHRNA4/CHRNB2, CHRNA3/CHRNB4 and CHRNA3/CHRNB2.
CHRNA4/CHRNB2 activates JAK2.
JAK2 activates STAT3.
STAT3 induces expression of IKBKE and CCND1.
CHRNA7 activates ARRB and JAK2.
ARRB activates SRC.
SRC activates RAF1.
RAF1 activates RB1.
RB1 has lost its interaction with transcription factor E2F1.
transcription factor E2F1 induces expression of BIRC5, XIAP, CDC6 and CDC25A.
4-(N-Nitrosomethylamino)-1-(3-pyridyl)-1-butanone activates CHRNA7, CHRNA4/CHRNB2, CHRNA3/CHRNB4 and CHRNA3/CHRNB2.
N'-Nitrosonornicotine activates CHRNA7, CHRNA4/CHRNB2, CHRNA3/CHRNB4 and CHRNA3/CHRNB2.
Calcium cation activates PIK3CA_B_D/PIK3R1_2_3 and HRAS/KRAS/NRAS.
PIK3CA_B_D/PIK3R1_2_3 activates Phosphatidylinositol-3,4,5-trisphosphate.
Phosphatidylinositol-3,4,5-trisphosphate activates AKT.
AKT activates MTOR, NFKB1/RELA and BIRC5.
HRAS/KRAS/NRAS activates RAF1.
RAF1 activates MAP2K1/MAP2K2 by phosphorylation.
MAP2K1/MAP2K2 activates ERK by phosphorylation.
ERK activates FOS, JUN, MYC and BCL2.
Serotonin indirectly activates PRKCA/PRKCB/PRKCG.
PRKCA/PRKCB/PRKCG activates RAF1.
Bombesin indirectly activates PRKCA/PRKCB/PRKCG.
L-Adrenaline activates ADRB1/ADRB2/ADRB3.
ADRB1/ADRB2/ADRB3 activates GNAS and GNAI.
GNAI activates PIK3CA_B_D/PIK3R1_2_3.
AKT inhibits BAD by phosphorylation.
GNAS activates ADCY1 group (ADCY1, ADCY2, ADCY3, ADCY4, ADCY5, ADCY6, ADCY7, ADCY8, ADCY9).
ADCY1 group activates 3',5'-Cyclic AMP.
3',5'-Cyclic AMP activates PKA.
PKA activates CREB1 group (CREB1, ATF2, ATF4, CREB3, CREB5, ATF6B) by phosphorylation.
L-Noradrenaline activates ADRB1/ADRB2/ADRB3.
Nicotine activates ADRB1/ADRB2/ADRB3 and CHRNA9.
CHRNA9 activates PIK3CA_B_D/PIK3R1_2_3.
PIK3CA_B_D/PIK3R1_2_3 activates RPS6KA.
AKT activates ESR1/ESR2 by phosphorylation.
RPS6KA activates ESR1/ESR2.
4-(N-Nitrosomethylamino)-1-(3-pyridyl)-1-butanone activates ADRB1/ADRB2/ADRB3 and CHRNA9.
Bisphenol A activates ESR1/ESR2.
ESR1/ESR2 activates SRC.
SRC activates HRAS/KRAS/NRAS.
ERK activates ESR1/ESR2 by phosphorylation.
Estradiol-17beta activates ESR1/ESR2.
Bisphenol A activates EGFR.
EGFR activates GRB2.
GRB2 activates SOS.
SOS activates HRAS/KRAS/NRAS.
The complex of VDR/FOS/JUN + ESR1/ESR2 induces expression of CHRNA9 and CCND3.
Arsenite/Sodium arsenite activates EGFR.
EGFR activates PIK3CA_B_D/PIK3R1_2_3.
AKT indirectly activates MTOR.
MTOR inhibits EIF4EBP1 by phosphorylation.
MTOR activates RPS6KB by phosphorylation.
Progesterone activates PAQR7/PAQR8/PAQR5, PGR and AR.
PAQR7/PAQR8/PAQR5 activates PIK3CA_B_D/PIK3R1_2_3.
Medroxyprogesterone acetate activates PAQR7/PAQR8/PAQR5, the complex of PGR + SRC, PGR and AR.
The complex of PGR + SRC activates PIK3CA_B_D/PIK3R1_2_3 and GRB2.
MIR141 inhibits STAT5A/STAT5B.
MIR29 inhibits KLF4.
PGR induces expression of CCND1, TNFSF11, STAT5A/STAT5B, BCL6, KLF5, KLF4, WNT1, NOTCH2 and JAG1.
PGR represses expression of MIR141 and MIR29.
ESR1/ESR2 induces expression of EGF, FGF and DLL.
AR represses expression of MIRLET7.
2,3,7,8-Tetrachlorodibenzodioxin activates AHR.
Benzo[a]pyrene activates AHR.
Hexachlorobenzene activates AHR.
3,3',4,4',5-Pentachlorobiphenyl activates AHR.
DDT activates NR1I3.
The complex of AHR + ARNT induces expression of CYP1A1, CYP1B1, EPHX1 group (EPHX1, EPHX2, EPHX3, EPHX4), GST, UGT and CYP2B6/CYP2B.
Bis(2-ethylhexyl)phthalate activates NR1C1.
Di(2-ethylhexyl) adipate activates NR1C1.
Nafenopin activates NR1C1.
Clofibrate activates NR1C1.
Phenobarbital activates NR1I3.
Gemfibrozil activates NR1C1.
Trichloroacetate activates NR1C1.
The complex of NR1I3 + RXRA/RXRB/RXRG induces expression of CYP2B6/CYP2B, CYP3A4/CYP3A and CYP1A1/CYP1A2.
NR1C1 binds RXRA/RXRB/RXRG.

[Orthologs on the map]
glucuronosyltransferase (UGT, K00699) [EC 2.4.1.17]: human UGT2B11, UGT2A1, UGT2B28, UGT1A10, UGT1A8, UGT1A7, UGT1A6, UGT1A5, UGT1A9, UGT1A4, UGT1A1, UGT1A3, UGT2A2, UGT2B4, UGT2B7, UGT2B10, UGT2B15, UGT2B17, UGT2A3
glutathione S-transferase (GST, gst, K00799) [EC 2.5.1.18]: human GSTO2, GSTA5, GSTT4, GSTA1, GSTA2, GSTA3, GSTA4, GSTM1, GSTM2, GSTM3, GSTM4, GSTM5, GSTP1, GSTT1, GSTT2, MGST1, MGST2, MGST3, GSTT2B, GSTO1; budding yeast GTT1, URE2; E. coli gstB, gstA, yfcF
phosphatidylinositol-4,5-bisphosphate 3-kinase catalytic subunit alpha/beta/delta (PIK3CA_B_D, K00922) [EC 2.7.1.153]: human PIK3CA, PIK3CB, PIK3CD, PIK3CG
microsomal epoxide hydrolase (EPHX1, K01253) [EC 3.3.2.9]: human EPHX1
Bcl-2-antagonist of cell death (BAD, K02158): human BAD
apoptosis regulator Bcl-2 (BCL2, K02161): human BCL2
cell division control protein 6 (CDC6, K02213): human CDC6; budding yeast CDC6
nuclear factor NF-kappa-B p105 subunit (NFKB1, K02580): human NFKB1
phosphoinositide-3-kinase regulatory subunit alpha/beta/delta (PIK3R1_2_3, K02649): human P3R3URF-PIK3R3, PIK3R5, PIK3R1, PIK3R2, PIK3R3
classical protein kinase C alpha type (PRKCA, K02677) [EC 2.7.11.13]: human PRKCA, PRKCB, PRKCG; budding yeast PKC1
GTPase HRas (HRAS, K02833): human HRAS
son of sevenless (SOS, K03099): human SOS1, SOS2; budding yeast CDC25
wingless-type MMTV integration site family, member 1 (WNT1, K03209): human WNT1
molecular chaperone HtpG (HSP90A, htpG, K04079): human HSP90AA1, HSP90AB1; budding yeast HSC82, HSP82; E. coli htpG
adrenergic receptor beta-1 (ADRB1, K04141): human ADRB1
adrenergic receptor beta-2 (ADRB2, K04142): human ADRB2
adrenergic receptor beta-3 (ADRB3, K04143): human ADRB3
voltage-dependent calcium channel P/Q type alpha-1A (CACNA1A, CAV2.1, K04344): human CACNA1A
protein kinase A (PKA, K04345) [EC 2.7.11.11]: human PRKACA, PRKACB, PRKACG, PRKX; budding yeast TPK1, TPK3, TPK2
epidermal growth factor (EGF, K04357): human EGF
fibroblast growth factor (FGF, K04358): human FGF1, FGF2, FGF3, FGF4, FGF5, FGF6, FGF7, FGF8, FGF9, FGF10, FGF11, FGF12, FGF13, FGF14, FGF20, FGF21, FGF22, FGF23, FGF18, FGF17, FGF16, FGF19
epidermal growth factor receptor (EGFR, ERBB1, K04361) [EC 2.7.10.1]: human EGFR
growth factor receptor-bound protein 2 (GRB2, K04364): human GRB2
RAF proto-oncogene serine/threonine-protein kinase (RAF1, K04366) [EC 2.7.11.1]: human RAF1
mitogen-activated protein kinase kinase 1 (MAP2K1, MEK1, K04368) [EC 2.7.12.2]: human MAP2K1
mitogen-activated protein kinase kinase 2 (MAP2K2, MEK2, K04369) [EC 2.7.12.2]: human MAP2K2
mitogen-activated protein kinase 1/3 (ERK, MAPK1_3, K04371) [EC 2.7.11.24]: human MAPK1, MAPK3; budding yeast FUS3, KSS1
ribosomal protein S6 kinase alpha-1/2/3/6 (RPS6KA, K04373) [EC 2.7.11.1]: human RPS6KA6, RPS6KA1, RPS6KA2, RPS6KA3
cyclic AMP-dependent transcription factor ATF-4 (ATF4, CREB2, K04374): human ATF4
Myc proto-oncogene protein (MYC, K04377): human MYC
proto-oncogene protein c-fos (FOS, K04379): human FOS
beta-arrestin (ARRB, K04439): human ARRB1, ARRB2
Janus kinase 2 (JAK2, K04447) [EC 2.7.10.2]: human JAK2
transcription factor AP-1 (JUN, K04448): human JUN
cyclic AMP-dependent transcription factor ATF-2 (ATF2, CREBP1, K04450): human ATF2
RAC serine/threonine-protein kinase (AKT, K04456) [EC 2.7.11.1]: human AKT3, AKT1, AKT2
G1/S-specific cyclin-D1 (CCND1, K04503): human CCND1
guanine nucleotide-binding protein G(i) subunit alpha (GNAI, K04630): human GNAI1, GNAI2, GNAI3; budding yeast GPA2
guanine nucleotide-binding protein G(s) subunit alpha (GNAS, K04632): human GNAS
ribosomal protein S6 kinase beta (RPS6KB, K04688) [EC 2.7.11.1]: human RPS6KB1, RPS6KB2
signal transducer and activator of transcription 3 (STAT3, K04692): human STAT3
E3 ubiquitin-protein ligase XIAP (XIAP, BIRC4, K04725) [EC 2.3.2.27]: human XIAP
transcription factor p65 (RELA, K04735): human RELA
nicotinic acetylcholine receptor alpha-3 (CHRNA3, K04805): human CHRNA3
nicotinic acetylcholine receptor alpha-4 (CHRNA4, K04806): human CHRNA4
nicotinic acetylcholine receptor alpha-7 (CHRNA7, K04809): human CHRNA7, CHRFAM7A
nicotinic acetylcholine receptor alpha-9 (CHRNA9, K04810): human CHRNA9
nicotinic acetylcholine receptor beta-2 (CHRNB2, K04813): human CHRNB2
nicotinic acetylcholine receptor beta-4 (CHRNB4, K04815): human CHRNB4
voltage-dependent calcium channel N type alpha-1B (CACNA1B, CAV2.2, K04849): human CACNA1B
voltage-dependent calcium channel L type alpha-1C (CACNA1C, CAV1.2, K04850): human CACNA1C
voltage-dependent calcium channel L type alpha-1D (CACNA1D, CAV1.3, K04851): human CACNA1D
voltage-dependent calcium channel L type alpha-1F (CACNA1F, CAV1.4, K04853): human CACNA1F
voltage-dependent calcium channel L type alpha-1S (CACNA1S, CAV1.1, K04857): human CACNA1S
vascular endothelial growth factor A (VEGFA, K05448): human VEGFA
tumor necrosis factor ligand superfamily member 11 (TNFSF11, RANKL, K05473): human TNFSF11
tyrosine-protein kinase Src (SRC, K05704) [EC 2.7.10.2]: human SRC
cyclic AMP-responsive element-binding protein 1 (CREB1, K05870): human CREB1
delta (DLL, K06051): human DLL3, DLL1, DLL4
jagged-1 (JAG1, CD339, K06052): human JAG1, JAG2
retinoblastoma-associated protein (RB1, K06618): human RB1
M-phase inducer phosphatase 1 (CDC25A, K06645) [EC 3.1.3.48]: human CDC25A
serine/threonine-protein kinase mTOR (MTOR, FRAP, K07203) [EC 2.7.11.1]: human MTOR; budding yeast TOR1, TOR2
eukaryotic translation initiation factor 4E binding protein 1 (EIF4EBP1, K07205): human EIF4EBP1
inhibitor of nuclear factor kappa-B kinase subunit epsilon (IKBKE, IKKE, K07211) [EC 2.7.11.10]: human IKBKE
peroxisome proliferator-activated receptor alpha (NR1C1, PPARA, K07294): human PPARA
cytochrome P450 family 1 subfamily A1 (CYP1A1, K07408) [EC 1.14.14.1]: human CYP1A1
cytochrome P450 family 1 subfamily A2 (CYP1A2, K07409) [EC 1.14.14.1]: human CYP1A2
cytochrome P450 family 1 subfamily B1 (CYP1B1, K07410) [EC 1.14.14.1]: human CYP1B1
cytochrome P450 family 2 subfamily B (CYP2B, K07412) [EC 1.14.14.1]: human CYP2B6
cytochrome P450 family 3 subfamily A (CYP3A, K07424) [EC 1.14.14.1]: human CYP3A7, CYP3A4, CYP3A5, CYP3A43
GTPase KRas (KRAS, KRAS2, K07827): human KRAS; budding yeast RAS2, RAS1
GTPase NRas (NRAS, K07828): human NRAS
adenylate cyclase 1 (ADCY1, K08041) [EC 4.6.1.1]: human ADCY1
adenylate cyclase 2 (ADCY2, K08042) [EC 4.6.1.1]: human ADCY2
adenylate cyclase 3 (ADCY3, K08043) [EC 4.6.1.1]: human ADCY3
adenylate cyclase 4 (ADCY4, K08044) [EC 4.6.1.1]: human ADCY4
adenylate cyclase 5 (ADCY5, K08045) [EC 4.6.1.1]: human ADCY5
adenylate cyclase 6 (ADCY6, K08046) [EC 4.6.1.1]: human ADCY6
adenylate cyclase 7 (ADCY7, K08047) [EC 4.6.1.1]: human ADCY7
adenylate cyclase 8 (ADCY8, K08048) [EC 4.6.1.1]: human ADCY8
adenylate cyclase 9 (ADCY9, K08049) [EC 4.6.1.1]: human ADCY9
retinoid X receptor alpha (RXRA, NR2B1, K08524): human RXRA
retinoid X receptor beta (RXRB, NR2B2, K08525): human RXRB
retinoid X receptor gamma (RXRG, NR2B3, K08526): human RXRG
vitamin D3 receptor (VDR, NR1I1, K08539): human VDR
constitutive androstane receptor (NR1I3, CAR, K08541): human NR1I3
estrogen receptor alpha (ESR1, NR3A1, K08550): human ESR1
estrogen receptor beta (ESR2, NR3A2, K08551): human ESR2
progesterone receptor (PGR, NR3C3, K08556): human PGR
androgen receptor (AR, NR3C4, K08557): human AR
soluble epoxide hydrolase / lipid-phosphate phosphatase (EPHX2, K08726) [EC 3.3.2.10, 3.1.3.76]: human EPHX2
baculoviral IAP repeat-containing protein 5 (BIRC5, K08731): human BIRC5
cyclic AMP-responsive element-binding protein 5 (CREB5, CREBPA, K09047): human CREB5
cyclic AMP-responsive element-binding protein 3 (CREB3, K09048): human CREB3, CREB3L4, CREB3L2, CREB3L3, CREB3L1
cyclic AMP-dependent transcription factor ATF-6 beta (ATF6B, CREBL1, K09049): human ATF6B
aryl hydrocarbon receptor (AHR, K09093): human AHR
aryl hydrocarbon receptor nuclear translocator (ARNT, K09097): human ARNT
krueppel-like factor 5 (KLF5, K09206): human KLF5
heat shock protein 90kDa beta (HSP90B, TRA1, K09487): human HSP90B1
G1/S-specific cyclin-D3 (CCND3, K10152): human CCND3
signal transducer and activator of transcription 5A (STAT5A, K11223): human STAT5A
signal transducer and activator of transcription 5B (STAT5B, K11224): human STAT5B
importin subunit beta-1 (KPNB1, IPO1, K14293): human KPNB1; budding yeast KAP95
importin subunit alpha-6/7 (KPNA5_6, K15042): human KPNA6, KPNA5; budding yeast SRP1
importin subunit alpha-1/8 (KPNA2_7, K15043): human KPNA2, KPNA7
B-cell lymphoma 6 protein (BCL6, K15618): human BCL6
cytosolic prostaglandin-E synthase (PTGES3, K15730) [EC 5.3.99.3]: human PTGES3
microRNA let-7 (MIRLET7, K16980): human MIRLET7A1, MIRLET7A2, MIRLET7A3, MIRLET7B, MIRLET7C, MIRLET7D, MIRLET7E, MIRLET7F1, MIRLET7F2, MIRLET7G, MIRLET7I, MIR98
microRNA 29 (MIR29, K16995): human MIR29A, MIR29B1, MIR29B2, MIR29C
microRNA 141 (MIR141, K17018): human MIR141
transcription factor E2F1 (K17454): human E2F1
cytochrome P450 family 3 subfamily A4 (CYP3A4, K17689) [EC 1.14.13.32, 1.14.14.55, 1.14.14.56, 1.14.14.57, 1.14.14.73, 1.14.14.-]: human CYP3A4
cytochrome P450 family 2 subfamily B6 (CYP2B6, K17709) [EC 1.14.14.-]: human CYP2B6
AH receptor-interacting protein (AIP, XAP2, K17767): human AIPL1, AIP
krueppel-like factor 4 (KLF4, K17846): human KLF4
fibroblast growth factor 2 (FGF2, K18497): human FGF2
classical protein kinase C beta type (PRKCB, K19662) [EC 2.7.11.13]: human PRKCB
classical protein kinase C gamma type (PRKCG, K19663) [EC 2.7.11.13]: human PRKCG
Notch 2 (NOTCH2, K20994): human NOTCH2
epoxide hydrolase 3 (EPHX3, K22368) [EC 3.3.2.10]: human EPHX3
epoxide hydrolase 4 (EPHX4, K22369) [EC 3.3.-.-]: human EPHX4
importin subunit alpha-4/3 (KPNA3_4, K23583): human KPNA3, KPNA4
importin subunit alpha-5 (KPNA1, K23940): human KPNA1
membrane progestin receptor alpha (PAQR7, MPRA, K25039): human PAQR7
membrane progestin receptor beta (PAQR8, MPRB, K25040): human PAQR8
membrane progestin receptor gamma (PAQR5, MPRG, K25041): human PAQR5

[Compounds]
Calcium cation (C00076)
Progesterone (C00410)
L-Noradrenaline (C00547)
3',5'-Cyclic AMP (C00575)
Nicotine (C00745)
Serotonin (C00780)
L-Adrenaline (C00788)
Estradiol-17beta (C00951)
Bis(2-ethylhexyl)phthalate (C03690)
DDT (C04623)
Phosphatidylinositol-3,4,5-trisphosphate (C05981)
Arsenite (C06697)
Trichloroethene (C06790)
Clofibrate (C06916)
Gemfibrozil (C07020)
Phenobarbital (C07434)
Benzo[a]pyrene (C07535)
2,3,7,8-Tetrachlorodibenzodioxin (C07557)
Medroxyprogesterone acetate (C08150)
Hexachlorobenzene (C11042)
Trichloroacetate (C11150)
Nafenopin (C11371)
Sodium arsenite (C11906)
Bisphenol A (C13624)
Di(2-ethylhexyl) adipate (C14240)
3,3',4,4',5-Pentachlorobiphenyl (C14573)
Bombesin (C15995)
N'-Nitrosonornicotine (C16452)
4-(N-Nitrosomethylamino)-1-(3-pyridyl)-1-butanone (C16453)

Name of this pathway: Chemical carcinogenesis - receptor activation
KEGG reference pathway map05207
Class: Human Diseases > Cancer: overview

Carcinogenesis is a multistage process that consists of initiation, promotion, and progression stages. Chemicals or environmental factors may act at any of these stages to induce and/or enhance the carcinogenic process. Based on their mode-of-action, carcinogens can be classified as genotoxic or non-genotoxic. Genotoxic agent begins their action at the deoxyribonucleic acid (DNA) level, causing DNA damage through several mechanisms. Non-genotoxic carcinogens are chemicals that cause the development of tumors through multiple non-genotoxic events and epigenetic alterations without direct interaction with DNA. One non-genotoxic mechanism involves receptor activation. Biological mechanisms involving receptor activation fall into two broad categories: (i) those that involve cell surface receptors and some intracellular receptors that activate signal transduction pathways, resulting in biological responses, including gene transcription, and (ii) those that involve intracellular receptors that translocate into the nucleus and act as transcription factors regulating gene expression. Both classes of receptors can be involved in mechanisms of carcinogenesis.

[Network elements (human)]
NNK/NNN to CHRNA7-E2F signaling pathway (N01337)
NNK/NNN to PI3K signaling pathway (N01339)
NNK/NNN to Jak-STAT signaling pathway (N01341)
Nicotine to Jak-STAT signaling pathway (N01342)
NNK/NNN to RAS-ERK signaling pathway (N01344)
Nicotine/NNK to cAMP signaling pathway (N01346)
Nicotine/NNK to PI3K signaling pathway (N01348)
NNK/NNN to PI3K signaling pathway (N01350)
BPA to RAS-ERK signaling pathway (N01352)
E2 to RAS-ERK signaling pathway (N01353)
BPA to RAS-ERK signaling pathway (N01354)
Arsenic to PI3K signaling pathway (N01355)
P4/MPA to membrane-initiated progesterone signaling pathway (N01357)
P4/MPA to PR-PI3K signaling pathway (N01359)
P4/MPA to PR-RAS-ERK signaling pathway (N01361)
P4/MPA to nuclear-initiated progesterone signaling pathway (N01363)
E2 to nuclear-initiated estrogen signaling pathway (N01364)
TCDD to Ahr signaling pathway (N01365)
BaP to Ahr signaling pathway (N01366)
PCB to Ahr signaling pathway (N01367)
HCB to Ahr signaling pathway (N01368)

[Related pathways]
Metabolism of xenobiotics by cytochrome P450 (map00980)
PPAR signaling pathway (map03320)
MAPK signaling pathway (map04010)
cAMP signaling pathway (map04024)
mTOR signaling pathway (map04150)
PI3K-Akt signaling pathway (map04151)
VEGF signaling pathway (map04370)
Estrogen signaling pathway (map04915)
Chemical carcinogenesis - DNA adducts (map05204)
MicroRNAs in cancer (map05206)
Chemical carcinogenesis - reactive oxygen species (map05208)

[References]
Luch A. Nature and nurture - lessons from chemical carcinogenesis. Nat Rev Cancer 5:113-25 (2005) doi:10.1038/nrc1546
Hernandez LG et al. Mechanisms of non-genotoxic carcinogens and importance of a weight of evidence approach. Mutat Res 682:94-109 (2009) doi:10.1016/j.mrrev.2009.07.002
Wu CH et al. Nicotinic acetylcholine receptor-based blockade: applications of molecular targets for cancer therapy. Clin Cancer Res 17:3533-41 (2011) doi:10.1158/1078-0432.CCR-10-2434
Schuller HM. Is cancer triggered by altered signalling of nicotinic acetylcholine receptors? Nat Rev Cancer 9:195-205 (2009) doi:10.1038/nrc2590
Singh S et al. Nicotinic acetylcholine receptor signaling in tumor growth and metastasis. J Oncol 2011:456743 (2011) doi:10.1155/2011/456743
Cheng WL et al. Nicotinic-nAChR signaling mediates drug resistance in lung cancer. J Cancer 11:1125-1140 (2020) doi:10.7150/jca.36359
Grando SA. Connections of nicotine to cancer. Nat Rev Cancer 14:419-29 (2014) doi:10.1038/nrc3725
Schaal C and Chellappan SP. Nicotine-mediated cell proliferation and tumor progression in smoking-related cancers. Mol Cancer Res 12:14-23 (2014) doi:10.1158/1541-7786.MCR-13-0541
Improgo MR et al. Nicotinic acetylcholine receptor-mediated mechanisms in lung cancer. Biochem Pharmacol 82:1015-21 (2011) doi:10.1016/j.bcp.2011.05.020
Egleton RD et al. Nicotinic acetylcholine receptors in cancer: multiple roles in proliferation and inhibition of apoptosis. Trends Pharmacol Sci 29:151-8 (2008) doi:10.1016/j.tips.2007.12.006
Xue J et al. Mechanisms of Cancer Induction by Tobacco-Specific NNK and NNN. Cancers (Basel) 6:1138-56 (2014) doi:10.3390/cancers6021138
Wen J et al. Lung carcinoma signaling pathways activated by smoking. Chin J Cancer 30:551-8 (2011) doi:10.5732/cjc.011.10059
Gankhuyag N et al. The Role of Nitrosamine (NNK) in Breast Cancer Carcinogenesis. J Mammary Gland Biol Neoplasia 22:159-170 (2017) doi:10.1007/s10911-017-9381-z
Guo J et al. IKBKE is induced by STAT3 and tobacco carcinogen and determines chemosensitivity in non-small cell lung cancer. Oncogene 32:151-9 (2013) doi:10.1038/onc.2012.39
Chen RJ et al. Long-term nicotine exposure-induced chemoresistance is mediated by activation of Stat3 and downregulation of ERK1/2 via nAChR and beta-adrenoceptors in human bladder cancer cells. Toxicol Sci 115:118-30 (2010) doi:10.1093/toxsci/kfq028
Lee CH et al. Crosstalk between nicotine and estrogen-induced estrogen receptor activation induces alpha9-nicotinic acetylcholine receptor expression in human breast cancer cells. Breast Cancer Res Treat 129:331-45 (2011) doi:10.1007/s10549-010-1209-0
Yager JD and Davidson NE. Estrogen carcinogenesis in breast cancer. N Engl J Med 354:270-82 (2006) doi:10.1056/NEJMra050776
Murata M and Kang JH. Bisphenol A (BPA) and cell signaling pathways. Biotechnol Adv 36:311-327 (2018) doi:10.1016/j.biotechadv.2017.12.002
Wang Z et al. Low-Dose Bisphenol A Exposure: A Seemingly Instigating Carcinogenic Effect on Breast Cancer. Adv Sci (Weinh) 4:1600248 (2017) doi:10.1002/advs.201600248
Sauer SJ et al. Bisphenol A activates EGFR and ERK promoting proliferation, tumor spheroid formation and resistance to EGFR pathway inhibition in estrogen receptor-negative inflammatory breast cancer cells. Carcinogenesis 38:252-260 (2017) doi:10.1093/carcin/bgx003
Chen QY and Costa M. PI3K/Akt/mTOR Signaling Pathway and the Biphasic Effect of Arsenic in Carcinogenesis. Mol Pharmacol 94:784-792 (2018) doi:10.1124/mol.118.112268
Pedroza DA et al. Classical and Non-Classical Progesterone Signaling in Breast Cancers. Cancers (Basel) 12:E2440 (2020) doi:10.3390/cancers12092440
Finlay-Schultz J and Sartorius CA. Steroid hormones, steroid receptors, and breast cancer stem cells. J Mammary Gland Biol Neoplasia 20:39-50 (2015) doi:10.1007/s10911-015-9340-5
Valadez-Cosmes P et al. Membrane progesterone receptors in reproduction and cancer. Mol Cell Endocrinol 434:166-75 (2016) doi:10.1016/j.mce.2016.06.027
Chen B et al. Involvement of the Estrogen and Progesterone Axis in Cancer Stemness: Elucidating Molecular Mechanisms and Clinical Significance. Front Oncol 10:1657 (2020) doi:10.3389/fonc.2020.01657
Murray IA et al. Aryl hydrocarbon receptor ligands in cancer: friend and foe. Nat Rev Cancer 14:801-14 (2014) doi:10.1038/nrc3846
Larigot L et al. AhR signaling pathways and regulatory functions. Biochim Open 7:1-9 (2018) doi:10.1016/j.biopen.2018.05.001
Kawajiri K and Fujii-Kuriyama Y. The aryl hydrocarbon receptor: a multifunctional chemical sensor for host defense and homeostatic maintenance. Exp Anim 66:75-89 (2017) doi:10.1538/expanim.16-0092
Hidaka T et al. Aryl Hydrocarbon Receptor Modulates Carcinogenesis and Maintenance of Skin Cancers. Front Med (Lausanne) 6:194 (2019) doi:10.3389/fmed.2019.00194
Mandal PK. Dioxin: a review of its environmental effects and its aryl hydrocarbon receptor biology. J Comp Physiol B 175:221-30 (2005) doi:10.1007/s00360-005-0483-3
Miret NV et al. Impact of endocrine disruptor hexachlorobenzene on the mammary gland and breast cancer: The story thus far. Environ Res 173:330-341 (2019) doi:10.1016/j.envres.2019.03.054
Zarate LV et al. Angiogenesis signaling in breast cancer models is induced by hexachlorobenzene and chlorpyrifos, pesticide ligands of the aryl hydrocarbon receptor. Toxicol Appl Pharmacol 401:115093 (2020) doi:10.1016/j.taap.2020.115093
L'Heritier F et al. Defining molecular sensors to assess long-term effects of pesticides on carcinogenesis. Int J Mol Sci 15:17148-61 (2014) doi:10.3390/ijms150917148
Kitamura M and Kasai A. Cigarette smoke as a trigger for the dioxin receptor-mediated signaling pathway. Cancer Lett 252:184-94 (2007) doi:10.1016/j.canlet.2006.11.015
Smith MT et al. Key Characteristics of Carcinogens as a Basis for Organizing Data on Mechanisms of Carcinogenesis. Environ Health Perspect 124:713-21 (2016) doi:10.1289/ehp.1509912
Yoshinari K. Role of Nuclear Receptors PXR and CAR in Xenobiotic-Induced Hepatocyte Proliferation and Chemical Carcinogenesis. Biol Pharm Bull 42:1243-1252 (2019) doi:10.1248/bpb.b19-00267
Yoo HS et al. The Contribution of Peroxisome Proliferator-Activated Receptor Alpha to the Relationship Between Toxicokinetics and Toxicodynamics of Trichloroethylene. Toxicol Sci 147:339-49 (2015) doi:10.1093/toxsci/kfv134
Pyper SR et al. PPARalpha: energy combustion, hypolipidemia, inflammation and cancer. Nucl Recept Signal 8:e002 (2010) doi:10.1621/nrs.08002
Guyton KZ et al. A reexamination of the PPAR-alpha activation mode of action as a basis for assessing human cancer risks of environmental contaminants. Environ Health Perspect 117:1664-72 (2009) doi:10.1289/ehp.0900758
PubMed ids linked to this entry: 15660110, 15900503, 16421368, 17189671, 18262664, 19194381, 19631282, 20049115, 20106947, 20414453, 20953833, 21444681, 21541211, 21640716, 21801603, 22330135, 24398389, 24827506, 24830349, 25257533, 25568920, 26136231, 26265122, 26600562, 27368976, 27980293, 28251049, 28426875, 28664511, 29229539, 29769245, 30003042, 30951959, 31366862, 31552251, 31956359, 32526215, 32867363, 33014829
